BglR regulon
Idiomarina baltica OS145, RegPrecise 3

Biological process: Beta-glucosides utilization
Effector: Beta-glucoside
Regulator family: LacI
Regulator locus tag: OS145_00625
Regulog: BglR - Alteromonadales
Regulator type: Transcription factor
Regulation mode: repressor
Size: 7 genes in 3 operons
Method: comparative genomics reconstruction; positions are relative to the first gene's start codon

Regulated operons:
Operon lamA-omp(Bgl)2
  Site: TTGTGAAAGCGCTTACATTT at -64 (score 6.4)
  lamA (OS145_00595): Beta-glucanase precursor (EC 3.2.1.73)
  omp(Bgl)2 (OS145_00600): Predicted beta-glucoside specific TonB-dependent outer membrane receptor
Operon glcP-bglA2
  Site: ACATGAAAGCGCTTACATAA at -69 (score 6.3)
  glcP (OS145_00610): Predicted glucose transporter in beta-glucoside utilization gene cluster
  bglA2 (OS145_00605): Periplasmic beta-glucosidase (EC 3.2.1.21)
Operon bglA1-bglT-bglR
  Site: TTATGTAAGCGCTTTCATGT at -73 (score 6.3)
  bglA1 (OS145_00615): Cytoplasmic beta-glucosidase (EC 3.2.1.21)
  bglT (OS145_00620): Predicted beta-glucoside transporter, GPH family
  bglR (OS145_00625): Transcriptional regulator of beta-glucosides utilization, LacI family
